Raf Family Is a Milestone in Deciphering the Ras-Mediated Intracellular Signaling Pathway
Discovery of Raf Family Is a Milestone in Deciphering the Ras-Mediated Intracellular Signaling Pathway. Jingtong Zhao, et al. Int J Mol Sci. 2022 May;23(9):5158. PMC9101324, F3

Functional classes of B-Raf mutations. Class I B-Raf mutants contain V600E/D mutations in the activation loop which can signal as active monomers, independent of Ras. Class II B-Raf mutants are Ras-independent and signal as dimers. Class III B-Raf mutants have reduced kinase activity and drive the activation of ERK signaling by transactivating wild-type Raf which signals as mutant B-Raf–wild-type C-Raf dimers. These mutants require active Ras to trigger a signaling cascade.

Possible Homo sapiens genes, matched automatically to the figure's text: KRAS, HRAS, NRAS, BRAF, RAF1, MAP2K1, MAP2K2, MAPK3, MAPK1, ZHX2, ARAF
